8-amino-3,8-dideoxy-D-manno-2-octulosonate (cpd35874) in ModelSEED biochemistry

formula C8H15NO7, charge 0, mass 237.209; SMILES [NH3+]C[C@@H](O)[C@H]1O[C@@](O)(C(=O)[O-])C[C@@H](O)[C@H]1O; InChIKey GOPKKCUKKPELKY-HXUQBWEZSA-N

Synonyms: 8-amino-3,8-dideoxy-alpha-D-manno-octulosonate; 8-azaniumyl-3,8-dideoxy-alpha-D-manno-oct-2-ulopyranosonate; Kdo8N

MetaCyc CPD-18063; ChEBI 87091

Formed in:
- L-Glutamate + (2R,4R,5R,6S)-2,4,5-trihydroxy-6-[(1S)-1-hydroxy-2-oxoethyl]oxane-2-carboxylate <=> 2-Oxoglutarate + 8-amino-3,8-dideoxy-D-manno-2-octulosonate (rxn47366, EC 2.6.1.109)
Consumed in:
- CTP + 8-amino-3,8-dideoxy-D-manno-2-octulosonate => PPi + CMP-8-amino-3,8-dideoxy-alpha-D-manno-octulosonate (rxn44685, EC 2.7.7.90)